Reaction: H(+) [side 1] + ADP [side 1] + agaropentaose [side 1] + phosphate [side 1] = ATP [side 1] + agaropentaose [side 2] + H2O [side 1]
Mass and charge balanced. Transport between compartments.

The same reaction in each source database:
- ModelSEED: H2O [inside] + ATP [inside] + agaropentaose [outside] = ADP [inside] + Phosphate [inside] + H+ [inside] + agaropentaose [inside]

Names: ATP phosphohydrolase (disaccharide-importing); 3.6.3.18-RXN.ce.metaexp.CPD-13439_CPD-13439; oligosaccharide-transporting ATPase
EC numbers: 3.6.3.18 (Transferred entry: 7.5.2.2)
Source identifiers: ModelSEED rxn18536
MetaNetX MNXR174855
